Pathway figure: Neuron-Derived Estrogen—A Key Neuromodulator in Synaptic Function and Memory
Paper: Neuron-Derived Estrogen—A Key Neuromodulator in Synaptic Function and Memory. Darrell W. Brann, et al. Int J Mol Sci. 2021 Dec;22(24):13242. PMC8706511, F1
Candidate Homo sapiens genes, from OCR of the figure and alias matching: ATD, ATM, DTD2, RNU105B, ELSPBP1, CYP11A1, CYP17A1, HSD17B1

Caption: Simplified representation of the pathway for estrogen biosynthesis. Estrogen synthesis begins with conversion of cholesterol to pregnenolone. Through multiple steps, pregnenolone is converted into androstenedione, which is converted into testosterone and estrone (E1). Testosterone is then converted into 17β-estradiol (E2) through the action of aromatase (CYP19A). Brain aromatase can be inhibited by various aromatase inhibitors.
